PTK2B
Type: protein
Organism: Homo sapiens
Identifier: Q14289
Protein name: Protein-tyrosine kinase 2-beta

Targets:
PTK2B up-regulates the activity of ASAP2 by phosphorylation. PMID 10022920
PTK2B up-regulates the activity of BCAR1 by phosphorylation. PMID 15263022
PTK2B up-regulates the activity of CTTN by phosphorylation at Tyr470, Tyr421, Tyr486. PMID 29133485
PTK2B up-regulates the quantity of ID3 by phosphorylation. PMID 25090023
PTK2B up-regulates the activity of LSR by phosphorylation. PMID 31574128
PTK2B up-regulates the activity of NPHP1 by phosphorylation at Tyr349, Tyr46, Tyr721. PMID 21357692
PTK2B up-regulates PTK2 by phosphorylation at Tyr407. PMID 16760434
PTK2B up-regulates PTK2B by phosphorylation at Tyr402. PMID 15105428
PTK2B up-regulates the activity of STAP1 by phosphorylation. PMID 10518561
PTK2B up-regulates the activity of STAT3 by phosphorylation. PMID 26084289
PTK2B up-regulates the activity of TBK1 by phosphorylation at Tyr591. PMID 37989995
PTK2B up-regulates the activity of TGFB1I1 by phosphorylation at Tyr60. PMID 10838081
PTK2B down-regulates the activity of ASAP1 by phosphorylation at Tyr323, Tyr767. PMID 12771146
PTK2B down-regulates the activity of GSN by phosphorylation. PMID 12578912
PTK2B down-regulates NOS3 by phosphorylation at Tyr657. PMID 18483407, PMID 19934023
PTK2B destabilizes PXN by phosphorylation. PMID 15263022
PTK2B acts, with unknown effect, on SNCA by phosphorylation at Tyr125. PMID 12096713